MNXR163521: reaction in the MetaNetX namespace

Reaction: 5-fluorouracil (MNXM1368741) = Carmofur (MNXM45685)
Not balanced or not checked.
Compounds:
- 5-fluorouracil (MNXM1368741; chebi:46345), C4H3FN2O2, charge 0, SMILES O=C1NC=C(F)C(=O)N1
- Carmofur (MNXM45685; chebi:31360), C11H16FN3O3, charge 0, SMILES CCCCCCNC(=O)N1C=C(F)C(=O)NC1=O

The same reaction in each source database:
- KEGG R11890: Carmofur <=> 5-FU
